Left side:
- (Z,S)-jasmololone [(Z,S)-jasmolone]: CHEBI:143951; formula C11H16O2, charge 0; SMILES CC/C=C\CC1=C(C)[C@@H](O)CC1=O
- (1R,3R)-pyrethroyl-CoA [(1R,3R)-pyrethroyl-CoA(4−)]: CHEBI:143953; formula C32H46N7O19P3S, charge -4; SMILES COC(=O)/C(C)=C/[C@@H]1[C@@H](C(=O)SCCNC(=O)CCNC(=O)[C@H](O)C(C)(C)COP(=O)([O-])OP(=O)([O-])OC[C@H]2O[C@@H](n3cnc4c(N)ncnc43)[C@H](O)[C@@H]2OP(=O)([O-])[O-])C1(C)C
Right side:
- jasmolin II: CHEBI:39114; formula C22H30O5, charge 0; SMILES CC/C=C\CC1=C(C)[C@@H](OC(=O)[C@@H]2[C@@H](/C=C(\C)C(=O)OC)C2(C)C)CC1=O
- CoA [coenzyme A(4−)]: CHEBI:57287; formula C21H32N7O16P3S, charge -4; SMILES CC(C)(COP(=O)([O-])OP(=O)([O-])OC[C@H]1O[C@@H](n2cnc3c(N)ncnc32)[C@H](O)[C@@H]1OP(=O)([O-])[O-])[C@@H](O)C(=O)NCCC(=O)NCCS
Reaction SMILES (left to right): CC/C=C\CC1=C(C)[C@@H](O)CC1=O.COC(=O)/C(C)=C/[C@@H]1[C@@H](C(=O)SCCNC(=O)CCNC(=O)[C@H](O)C(C)(C)COP(=O)([O-])OP(=O)([O-])OC[C@H]2O[C@@H](N3C=NC4=C3N=CN=C4N)[C@H](O)[C@@H]2OP(=O)([O-])[O-])C1(C)C>>CC/C=C\CC1=C(C)[C@@H](OC(=O)[C@@H]2[C@@H](/C=C(\C)C(=O)OC)C2(C)C)CC1=O.CC(C)(COP(=O)([O-])OP(=O)([O-])OC[C@H]1O[C@@H](N2C=NC3=C2N=CN=C3N)[C@H](O)[C@@H]1OP(=O)([O-])[O-])[C@@H](O)C(=O)NCCC(=O)NCCS
Status: approved, chemically balanced.

Enzymes curated in Swiss-Prot (1 proteins, 1 organisms):
- Tanacetum cinerariifolium (Dalmatian daisy) (Chrysanthemum cinerariifolium): GLIP, GDSL lipase (H6U1I8; physiological direction left-to-right; experimental; PMID:22385412)

Literature: PMID:22385412

These participants make up RHEA:60760: (Z,S)-jasmololone + (1R,3R)-pyrethroyl-CoA = jasmolin II + CoA
